Model of GhWIN2-related metabolic pathways
The cotton GhWIN2 gene activates the cuticle biosynthesis pathway and influences the salicylic and jasmonic acid biosynthesis pathways. Xiancai Li, et al. BMC Plant Biol. 2019;19:379. PMC6712776, F7

Model of GhWIN2-related metabolic pathways. GhWIN2 positively regulated cuticle biosynthesis and content of JA, and negatively affected SA biosynthesis
